Review of PP2A Tumor Biology and Antitumor Effects of PP2A Inhibitor LB100 in the Nervous System
Review of PP2A Tumor Biology and Antitumor Effects of PP2A Inhibitor LB100 in the Nervous System. Jean-Paul Bryant, et al. Cancers (Basel). 2021 Jun;13(12):3087. PMC8235527, F1

Schematic representation showing the mechanism in which PP2A can negatively regulate the mTOR pathway. PP2A can inhibit mTOR effectors 4EBP-1 and S6K by reversing their phosphorylation state. PP2A can also inhibit nutrient signaling to RAG complex proteins thereby inhibiting the mTOR pathway. Figure created with BioRender.com.

Candidate Homo sapiens genes, from OCR of the figure and alias matching: RHEB, PTEN, PDK1, TSC2, TSC1
